Text mining of the figure suggests these Homo sapiens genes: FAS, FADD, BAX, BCL2

Caption: Apoptosis signaling pathways. The intrinsic pathway is triggered by internal stimuli that cause cell injury, increasing the permeability of mitochondria and releasing cytochrome C into the cytosol. Cytochrome C activates initiator caspases that activate downstream caspases, such as caspase 3, causing cell death. Two groups of proteins regulate the intrinsic pathway called anti-apoptotic (e.g., Bcl-2, Bcl-XL and Mcl-1) and proapoptotic proteins (e.g., Bak, Bax, Bad, Bcl-Xs, Bid, Bik, Bim and Hrk). The balance between the actions of anti and proapoptotic proteins determines how apoptosis is introduced. The extrinsic pathway begins when a death ligand (FasL) binds to a death receptor, such as tumour necrosis factor receptor (TNFR1) or Fas (CD95). These receptors have a death domain that requires adaptor proteins, such as Fas-associated death domain (FADD), activating initiator caspases that can cleave other downstream or executioner caspases and initiate apoptosis. Created with BioRender.com
Paper: Expression of regulatory and executor proteins of apoptosis in odontogenic keratocyst: a systematic review. René Martínez-Flores, et al. Med Oral Patol Oral Cir Bucal. 2025 Sep;30(5). PMC12395592, F1
Pathway figure: Apoptosis signaling pathways
